Candidate Homo sapiens genes, from OCR of the figure and alias matching: SMAD2, SMAD3, SMAD4, BMP2, SMAD5, SMAD1, CTNNB1, RUNX2, SP7

Caption: Schematic representation of the relative signaling pathway that may be involved in the osteogenic effect of Ta.
Paper: The Clinical Application of Porous Tantalum and Its New Development for Bone Tissue Engineering. Gan Huang, et al. Materials (Basel). 2021 May;14(10):2647. PMC8158527, F1
Pathway figure: Clinical Application of Porous Tantalum and Its New Development for Bone Tissue Engineering
